Ortholog: AraC family transcriptional regulator, mymA operon recgulator
KEGG ortholog K28158
Symbol: virS

Functional classification
* KEGG Orthology (KO) > Brite Hierarchies > Protein families: genetic information processing > Transcription factors
* Transcription factors > Prokaryotic type > Helix-turn-helix > AraC family

Genes in model organisms
* Mycobacterium tuberculosis H37Rv: virS

Cross-references
* COG: COG2207

References
* Singh A et al. mymA operon of Mycobacterium tuberculosis: its regulation and importance in the cell envelope. FEMS Microbiol Lett 227:53-63 (2003) PMID:14568148
